Organism: Lachancea kluyveri (strain ATCC 58438 / CBS 3082 / BCRC 21498 / NBRC 1685 / JCM 7257 / NCYC 543 / NRRL Y-12651) (Yeast) (Saccharomyces kluyveri)

Member: Delta 8-(E)-sphingolipid desaturase, gene SLD, UniProt Q8NKG9, EC 1.14.19.18
  an N-acylsphing-4-enine + 2 Fe(II)-[cytochrome b5] + O2 + 2 H(+) = a (4E,8E)-4-sphinga-4,8-dienine ceramide + 2 Fe(III)-[cytochrome b5] + 2 H2O [RHEA:46280] PMID:12402089
  Location: Membrane; Multi-pass membrane protein
  Function: Delta(8)-fatty-acid desaturase which introduces a double bond at the 8-position in the long-chain base (LCB) of ceramides. Required for the formation of the di-unsaturated sphingoid base (E,E)-sphinga-4,8-dienine during glucosylceramide (GluCer) biosynthesis.
  Evidence for the pathway: curator inference (PMID:12402089)

Pathway: sphingolipid metabolism (lipid metabolism) in Lachancea kluyveri (strain ATCC 58438 / CBS 3082 / BCRC 21498 / NBRC 1685 / JCM 7257 / NCYC 543 / NRRL Y-12651) (Yeast) (Saccharomyces kluyveri).
